Pathway: D-arabinitol metabolism
Organism: Candida albicans (strain WO-1) (Yeast)

Class: Carbohydrate metabolism

Member: D-arabinitol 2-dehydrogenase [ribulose-forming], gene ARD1, UniProt P43066, EC 1.1.1.250
  D-arabinitol + NAD(+) = D-ribulose + NADH + H(+) [RHEA:17389]
